Pathway figure: DEP1 is involved in regulating the carbon–nitrogen metabolic balance to affect grain yield and quality in rice (Oriza sativa L.)
Paper: DEP1 is involved in regulating the carbon–nitrogen metabolic balance to affect grain yield and quality in rice (Oriza sativa L.). Mingzhu Zhao, et al. PLoS One. 2019;14(3):e0213504. PMC6411142, Fig 3

Caption: (A) Diagrammatic representation of key genes involved in the carbon and nitrogen metabolic pathway in rice plants. NR, nitrate reductase; NiR, nitrite reductase; GS, glutamine synthetase; GOGAT, glutamate synthase; GDH, glutamate dehydrogenase; AS, asparagine synthetase; RUBISCO, ribulose-1,5-bisphosphate carboxylase/oxygenase; PEPC, phosphoenolpyruvate carboxylase. Prominent changes in the gene expression levels in TL35 plants compared to wildtype plants at the booting stage under low nitrogen (B) and high nitrogen (C) conditions, and in TL44 plants compared to wildtype plants under low nitrogen (D) and high nitrogen (E) conditions. Red and blue dots indicate up- and down-regulated genes, respectively. The gene expression level was measured from three biological replications and each sample was measured at least five times.
